Regulon: SO2282 regulon
Organism: Shewanella sp MR-7
Source: RegPrecise 3
Regulator type: Transcription factor
Size: 3 genes in 3 operons
Method: comparative genomics reconstruction; positions are relative to the first gene's start codon
Biological process: Metabolite transport
Regulator family: GntR/MocR
Regulator locus tag: Shewmr7_1833
Regulog: SO2282 - Shewanellaceae

Regulated operons:
- SO2282. Sites: AATTGTACG-(0)-CATACAATA at -82 (score 8.1); TATTGTCAT-(1)-GGTACAATT at -7 (score 8.1). Genes: SO2282 (Shewmr7_1833): Transcriptional regulator, GntR family.
- PF07690. Site: AATTGTAAC-(0)-CCTACAATT at -75 (score 7.8). Genes: PF07690 (Shewmr7_1831): Drug resistance transporter, Bcr/CflA subfamily.
- PF01810. Sites: AATTGTACC-(1)-ATGACAATA at -104 (score 8.1); TATTGTATG-(0)-CGTACAATT at -28 (score 8.1). Genes: PF01810 (Shewmr7_1834): Transporter, LysE family.
